Caption: Linolenic acid synthesised by fatty acid desaturases (FAD) is released from chloroplast lipid in response to a stress such as wounding or attack by pests and pathogens, and it serves as substrate for jasmonate (JA) biosynthesis. 12-oxophytodienoic acid (OPDA) is sufficient for defence against pests and pathogens. Key enzymes in JA synthesis are allene oxide synthase (AOS) and 12-oxophytodienoate reductase 3 (OPR3). Lower case gene symbols indicate mutants used in this study. JAR1 couples JA to an amino acid which activates a signal pathway, involving COI1, which also contributes to defence. Specific wound responses are activated by a COI1-dependent signal that removes JAZ proteins that suppress the transcription factor MYC2/JIN1, leading to its activation.
Paper: Wound-Induced Endogenous Jasmonates Stunt Plant Growth by Inhibiting Mitosis. Yi Zhang, et al. PLoS One. 2008;3(11):e3699. PMC2577035, F1
Pathway figure: Wound-Induced Endogenous Jasmonates Stunt Plant Growth by Inhibiting Mitosis
